Cyclohexa-1,5-dienecarbonyl-CoA (cpd03763) in ModelSEED biochemistry

formula C28H38N7O17P3S, charge -4, mass 870.0; SMILES CC(C)(COP(=O)([O-])OP(=O)([O-])OC[C@H]1O[C@@H](n2cnc3c(N)ncnc32)[C@H](O)[C@@H]1OP(=O)([O-])[O-])[C@@H](O)C(=O)NCCC(=O)NCCSC(=O)C1=CCCC=C1; InChIKey IHXBZDHPKCDGKN-TYHXJLICSA-J

Synonyms: 3'-phosphonatoadenosine 5'-{3-[(3R)-4-{[3-({2-[(cyclohexa-1,5-diene-1-carbonyl)sulfanyl]ethyl}amino)-3-oxopropyl]amino}-3-hydroxy-2,2-dimethyl-4-oxobutyl] diphosphate}; Cyclohexa-1,5-diene-1-carbonyl-CoA; S-1,5-Cyclohexadiene-1-carboxylate coenzymeA; cyclohex-1,5-diene-1-carbonyl-CoA; cyclohexa-1,5-diene-1-carbonyl-CoA; cyclohexa-1,5-diene-1-carbonyl-coenzymeA; cyclohexa-1,5-diene-1-carboxyl-CoA

KEGG C06322; MetaCyc CYCLOHEXA-15-DIENE-1-CARBONYL-COA; ChEBI 57374; BiGG ch15deccoa

Formed in:
- 2 H2O + 2 ATP + Benzoyl-CoA + AH2 <=> 2 ADP + 2 Phosphate + Cyclohexa-1,5-dienecarbonyl-CoA + A (rxn06167, EC 1.3.7.8)
- 2 H2O + 2 ATP + Benzoyl-CoA + AH2 <=> 2 Phosphate + Cyclohexa-1,5-dienecarbonyl-CoA + A (rxn31432)
- 2 H2O + 2 ATP + Benzoyl-CoA + Reducedferredoxin <=> 2 ADP + 2 Phosphate + Cyclohexa-1,5-dienecarbonyl-CoA + Oxidizedferredoxin (rxn39342)
- Cyclohex-1-ene-1-carboxyl-CoA + Electron-transferring flavoprotein <=> Cyclohexa-1,5-dienecarbonyl-CoA + Reduced electron-transferring flavoprotein (rxn39933, EC 1.3.8.10)
- Cyclohex-1-ene-1-carboxyl-CoA + ETF-Oxidized <=> Cyclohexa-1,5-dienecarbonyl-CoA + ETF-Reduced (rxn45524, EC 1.3.8.10)
- H+ + Cyclohex-1-ene-1-carboxyl-CoA + oxidized [electron-transfer flavoprotein] <=> Cyclohexa-1,5-dienecarbonyl-CoA + Reduced electron-transferring flavoprotein (rxn48800)
- NAD + 7 H+ + 2 Benzoyl-CoA + Menaquinones + 8 Reduced-ferredoxins <=> NADH + 2 Cyclohexa-1,5-dienecarbonyl-CoA + Menaquinols + 8 Oxidized-ferredoxins (rxn59960)
Consumed in:
- H2O + Cyclohexa-1,5-dienecarbonyl-CoA <=> 6-Hydroxycyclohex-1-enecarbonyl-CoA (rxn03876, EC 4.2.1.100)
- Cyclohexa-1,5-dienecarbonyl-CoA <=> Cyclohex-2,5-diene-1-carboxyl-CoA (rxn03888)
- Cyclohexa-1,5-dienecarbonyl-CoA => Cyclohex-1,4-diene-1-carboxyl-CoA (rxn03889)
- 2 H+ + Cyclohexa-1,5-dienecarbonyl-CoA <=> Cyclohex-1-ene-1-carboxyl-CoA (rxn16112)
- 2 ADP + 2 Phosphate + Cyclohexa-1,5-dienecarbonyl-CoA + Oxidized-ferredoxins <=> 2 H2O + 2 ATP + Benzoyl-CoA + Reduced-ferredoxins (rxn17231, EC 1.3.7.8)
- Cyclohexa-1,5-dienecarbonyl-CoA + Donor-H2 <=> Cyclohex-1-ene-1-carboxyl-CoA + Acceptor (rxn20701)
- 2 ADP + 2 Phosphate + Cyclohexa-1,5-dienecarbonyl-CoA + 2 Oxidized-ferredoxins <=> 2 H2O + 2 ATP + Benzoyl-CoA + 2 Reduced-ferredoxins (rxn43023, EC 1.3.7.8)
- 2 ADP + 2 Phosphate + Cyclohexa-1,5-dienecarbonyl-CoA + oxidized 2[4Fe-4S]-[ferredoxin] <=> 2 H2O + 2 ATP + Benzoyl-CoA + reduced 2[4Fe-4S]-[ferredoxin] (rxn49932)
- Cyclohexa-1,5-dienecarbonyl-CoA + ETF-Oxidized <=> Benzoyl-CoA + ETF-Reduced (rxn58333)